A drug

Properties
  Formula: C6586H10059N1759O1975S46
  Exact mass: 146861.7908
  Mol weight: 146953.01
  Type: Peptide
  Sequence: (Heavy chain) EVQLQESGGG VVQPGGSLRL SCAASGFTFS NYGMHWIRQA PGKGLEWVSY ISSGSSTIYY ADSVKGRFTI SRDNSKNTLY LQMNSLRSED TAVYYCARRG LLLDYWGQGT LVTVSSASTK GPSVFPLAPS SKSTSGGTAA LGCLVKDYFP EPVTVSWNSG ALTSGVHTFP AVLQSSGLYS LSSVVTVPSS SLGTQTYICN VNHKPSNTKV DKKVEPKSCD KTHTGGSGGG SGGGSGGDAQ AHPGRPRAVP TQCDVPPNSR FDCAPDKAIT QEQCEARGCC YIPAKQGLQG AQMGQPWCFF PPSYPSYKLE NLSSSEMGYT ATLTRTTPTF FPKDILTLRL DVMMETENRL HFTIKDPANR RYEVPLETPH VHSRAPSPLY SVEFSEEPFG VIVRRQLDGR VLLNTTVAPL FFADQFLQLS TSLPSQYITG LAEHLSPLML STSWTRITLW NRDLAPTPGA NLYGSHPFYL ALEDGGSAHG VFLLNSNAMD VVLQPSPALS WRSTGGILDV YIFLGPEPKS VVQQYLDVVG YPFMPPYWGL GFHLCRWGYS STAITRQVVE NMTRAHFPLD VQWNDLDYMD SRRDFTFNKD GFRDFPAMVQ ELHQGGRRYM MIVDPAISSS GPAGSYRPYD EGLRRGVFIT NETGQPLIGK VWPGSTAFPD FTNPTALAWW EDMVAEFHDQ VPFDGMWIDM NEPSNFIRGS EDGCPNNELE NPPYVPGVVG GTLQAATICA SSHQFLSTHY NLHNLYGLTE AIASHRALVK ARGTRPFVIS RSTFAGHGRY AGHWTGDVWS SWEQLASSVP EILQFNLLGV PLVGADVCGF LGNTSEELCV RWTQLGAFYP FMRNHNSLLS LPQEPYSFSE PAQQAMRKAL TLRYALLPHL YTLFHQAHVA GETVARPLFL EFPKDSSTWT VDHQLLWGEA LLITPVLQAG KAEVTGYFPL GTWYDLQTVP VEALGSLPPP PAAPREPAIH SEGQWVTLPA PLDTINVHLR AGYIIPLQGP GLTTTESRQQ PMALAVALTK GGEARGELFW DDGESLEVLE RGAYTQVIFL ARNNTIVNEL VRVTSEGAGL QLQKVTVLGV ATAPQQVLSN GVPVSNFTYS PDTKVLDICV SLLMGEQFLV SWC (Light chain) DIQMTQSPSS LSASVGDRVT ISCRASKSVS TSSYSYMHWY QQKPEKAPKL LIKYASYLQS GVPSRFSGSG SGTDFTLTIS SLQPEDVATY YCQHSREFPW TFGAGTKLEL KRTVAAPSVF IFPPSDEQLK SGTASVVCLL NNFYPREAKV QWKVDNALQS GNSQESVTEQ DSKDSTYSLS STLTLSKADY EKHKVYACEV THQGLSSPVT KSFNRGEC (Disulfide bridge: H22-H96, H143-H199, H219-L218, H253-H280, H263-H279, H274-H298, H704-H729, H818-H829, H1109-H1123, L23-L92, L138-L198)

Efficacy
  Inherited metabolic disorder therapeutic agent

Targets
  GAA
  SLC29A2 (ENT2)

Pathways of the targets
  Galactose metabolism (hsa00052)
  Starch and sucrose metabolism (hsa00500)
  Lysosome biogenesis (hsa04142)

The drug described above: Clervonafusp alfa (USAN/INN)
KEGG drug D11828

Classification
  Target-based classification of drugs > Transporters > Solute carrier family > SLC29 > SLC29A2 (ENT2)
  Target-based classification of drugs > Enzymes > Hydrolases (EC3) > Glycosidases > GAA

Comment
  Fusion protein, enzyme-antibody
  Treatment of Pompe disease

Cross-references
  CAS: 2145123-44-8
  PubChem: 405226693
